Sulfanilic acid (cpd03776) in ModelSEED biochemistry

formula C6H6NO3S, charge -1, mass 172.0; SMILES Nc1ccc(S(=O)(=O)[O-])cc1; InChIKey HVBSAKJJOYLTQU-UHFFFAOYSA-M

Synonyms: 4-Aminobenzenesulfonate; 4-Aminobenzenesulfonic acid; 4-aminobenzenesulfonate; p-Aminobenzenesulfonic acid; p-amino benzene sulfonate; sulfanilate

KEGG C06335; MetaCyc CPD-10427

Formed in:
- H+ [outside] + Sulfanilic acid [outside] <=> H+ [inside] + Sulfanilic acid [inside] (rxn12584)
Consumed in:
- ABEE + Sulfanilic acid <=> 4 H+ + 4-Carboxy-4'-sulfoazobenzene (rxn03589, EC 1.7.1.-)
- O2 + 3 H+ + Sulfanilic acid => NH3 + 4-Sulfocatechol (rxn03591, EC 1.14.12.-)